Multiphosphoryl transfer protein 1 (fryA, b2383, UniProt P77439); also called MTP 1, Phosphoenolpyruvate-protein phosphotransferase, Phosphotransferase system enzyme I, Phosphocarrier protein HPr, Protein H, Fructose-like phosphotransferase enzyme IIA component 2, PTS system fructose-like EIIA component 2

Organism: Escherichia coli K-12 MG1655
EC: 2.7.3.9, 2.7.1.202
Location: Cytoplasm (Probable)
General function: Involved in transferase activity, transferring phosphorus-containing groups
Specific function: Multifunctional protein that includes general (non sugar-specific) and sugar-specific components of the phosphoenolpyruvate-dependent sugar phosphotransferase system (sugar PTS). This major carbohydrate active-transport system catalyzes the phosphorylation of incoming sugar substrates concomitantly with their translocation across the cell membrane. Enzyme I transfers the phosphoryl group from phosphoenolpyruvate (PEP) to the phosphoryl carrier protein (HPr). HPr transfers the phosphoryl group to the phosphoryl carrier EIIA, which then transfers it to EIIB

Pathways
Phosphotransferase system (PTS) (ec02060)

Reactions
Phosphoenolpyruvic acid + Protein histidine <=> Pyruvic acid + Protein N(pi)-phospho-L-histidine
Protein EIIA N(pi)-phospho-L-histidine + protein EIIB => protein EIIA + protein EIIB N(pi)-phospho-L-histidine/cysteine

Metabolites
Phosphoenolpyruvic acid; Pyruvic acid

Gene Ontology
Component: cell part; cytoplasm; integral to membrane; intracellular part; intrinsic to membrane; membrane part
Function: carbohydrate transmembrane transporter activity; catalytic activity; cation transmembrane transporter activity; cation:sugar symporter activity; ion transmembrane transporter activity; phosphoenolpyruvate-protein phosphotransferase activity; phosphotransferase activity, nitrogenous group as acceptor; protein-N(PI)-phosphohistidine-sugar phosphotransferase activity; solute:cation symporter activity; substrate-specific transmembrane transporter activity; sugar:hydrogen symporter activity; transferase activity; transferase activity, transferring phosphorus-containing groups; transmembrane transporter activity; transporter activity
Process: carbohydrate transport; cellular metabolic process; establishment of localization; metabolic process; phosphate metabolic process; phosphoenolpyruvate-dependent sugar phosphotransferase system; phosphorus metabolic process; phosphorylation; transport

References
PMID 9278503, PMID 16738553, PMID 9205837